Organism: Geotalea daltonii (strain DSM 22248 / JCM 15807 / FRC-32) (Geobacter daltonii)

Sub-pathway: alpha-ribazole from 5,6-dimethylbenzimidazole
Step 1 of 2: Nicotinate-nucleotide--dimethylbenzimidazole phosphoribosyltransferase, gene cobT (Geob_0539), UniProt B9LZU2, EC 2.4.2.21
  5,6-dimethylbenzimidazole + nicotinate beta-D-ribonucleotide = alpha-ribazole 5'-phosphate + nicotinate + H(+) [RHEA:11196]
  Evidence for the pathway: by sequence model

Pathway: alpha-ribazole biosynthesis (nucleoside biosynthesis) in Geotalea daltonii (strain DSM 22248 / JCM 15807 / FRC-32) (Geobacter daltonii).
